E3 ubiquitin ligase ASB17 is required for spermiation in mice
GO-CAM causal activity model. Organism: Mus musculus.
Gene products: Asb17, Espn

Steps, upstream to downstream:
1. activity of Asb17 [mutant phenotype: PMID 35070814]
   is causally upstream of, positive effect (+) step 2 (cell-cell junction disassembly) [mutant phenotype: PMID 35070814]

2. cell-cell junction disassembly
   occurs in: apical ectoplasmic specialization [PMID 35070814]

3. activity of Asb17 [mutant phenotype: PMID 35070814]
   is causally upstream of, positive effect (+) spermatid cytoplasm removal during spermiation of flagellated sperm [mutant phenotype: PMID 35070814]

4. activity of Asb17 [mutant phenotype: PMID 35070814]
   is causally upstream of or within protein polyubiquitination [mutant phenotype: PMID 35070814]

5. protein binding, enabled by Asb17 [physical interaction: PMID 35070814]

6. protein binding, enabled by Espn [physical interaction: PMID 35070814]
Other statements:
- Asb17 (active in apical ectoplasmic specialization (part of seminiferous tubule epithelium)) [direct assay: PMID 35070814]
- Asb17 (part of cullin-RING ubiquitin ligase complex) [author statement supported by traceable reference: PMID 35070814]
- Espn (active in apical ectoplasmic specialization (part of seminiferous tubule epithelium)) [direct assay: PMID 35070814]